Target family: Adiponectin receptors
Class: protein

Members:
- Adipo1 receptor: ADIPOR1 (adiponectin receptor 1)
- Adipo2 receptor: ADIPOR2 (adiponectin receptor 2)